iberiotoxin
Mus musculus, Comparative Toxicogenomics Database, MeSH C064719

Effects on cell and tissue processes:
- iberiotoxin inhibits the reaction [Diazoxide results in increased vasodilation], in Muscles, Mesenteric Arteries (PMID 18511652)
